Organism: Oryctolagus cuniculus
Source: PhosphoSitePlus kinase-substrate dataset
Notation: residue and position, then seven residues on each side, with modifiable residues in lower case

Substrates (1):
- CACNA1C (calcium voltage-gated channel subunit alpha1 C): S1928 ASLGRRAsFHLECLK in CAC1F_C (in vitro, human kinase); S533 RIsKSKFsRYWRRWN (in vitro, human kinase); S528 ARLAHRIsKSKFsRY (in vitro, human kinase); S1674 QGLVGKPsQRNALSL (in vitro, human kinase)

Kinase: PRKCZ (protein kinase C zeta)
